RPLP1: innate immunity interactions
Curated in InnateDB. Organism: Homo sapiens.

- ADRB2 physically associates with RPLP1 (physical association). coimmunoprecipitation, epithelial cell, embryonic kidney cell line, PMID 23798571
- BMI1 physically associates with RPLP1 (physical association). coimmunoprecipitation, epithelial cell, prostate gland, PMID 24457600
- RNF2 (RING1B) physically associates with RPLP1 (physical association). anti bait coimmunoprecipitation, epithelial cell, prostate gland, PMID 24457600